hypoglycin biosynthesis (MetaCyc pathway; reactions matched in BKMS-react)

- threonine ammonia-lyase (EC 4.3.1.19) [Homo sapiens SDS, SDSL; Mus musculus Sds, Sdsl; Saccharomyces cerevisiae S288C CHA1, ILV1; Escherichia coli K-12 ilvA, tdcB; Arabidopsis thaliana OMR1; Bacillus subtilis subsp. subtilis str. 168 ilvA]; no enzyme assigned: L-threonine = 2-aminobut-2-enoate + H2O
   note: natural substrates
   ids: MetaCyc RXN-15122; BRENDA BR50836
- gamma-glutamyltransferase (EC 2.3.2.2) [Homo sapiens GGT1, GGT3P, GGT5, GGT6, GGT7; Mus musculus Ggt1, Ggt5, Ggt6, Ggt7; Saccharomyces cerevisiae S288C ECM38; Escherichia coli K-12 ggt; Arabidopsis thaliana GGT1, GGT2, GGT3; Bacillus subtilis subsp. subtilis str. 168 ggt, ywrD]: glutathione + hypoglycin A = hypoglycin B + L-cysteinylglycine
   note: natural substrates
   ids: MetaCyc RXN-9157; BRENDA BS423687
-  (EC 1): 2-oxopent-4-enoate + oxidized electron carrier = 2-oxopenta-3,4-dienoate + reduced two electron carrier
   note: This reaction is hypothesized to occur in ackee plants (|FRAME: TAX-259381|) as part of |FRAME: PWY-5826|, but there is no direct evidence for this reaction |CITS: [kean81]|.; natural substrates, generic
   ids: MetaCyc RXN-9169
-  (EC 1.1): 2-hydroxy-3-carboxy-4,5-cyclopropylhex-5-enoate + oxidized electron carrier = 2-oxo-3-carboxy-4,5-cyclopropylhex-5-enoate + reduced two electron carrier
   note: This reaction is hypothesized to occur in ackee plants |FRAME: TAX-259381| as part of hypoglycin biosynthesis, but, there is no direct evidence for this reaction |CITS: [kean81]|. It is based on the assumption that this pathway resembles leucine biosynthesis |CITS: [kean81] [13978769]|.; natural substrates, generic
   ids: MetaCyc RXN-9173
-  (EC 2.3.3): 2-oxohexa-4,5-cyclopropyl-5-enoate + acetyl-CoA + H2O = H+ + 3-hydroxy-3-carboxy-4,5-cyclopropylhex-5-enoate + coenzyme A
   note: This reaction is hypothesized to occur in ackee plants |FRAME: TAX-259381| as part of hypoglycin biosynthesis, but, there is no direct evidence for this reaction. In this plant, the authors hypothesize that the acetyl co-A is derived from acetate, based on the finding that radio-labeled acetate is incorporated into hypoglycin |CITS: [kean81]|. Pyruvate may also serve as a source of the acetyl-coA in this reaction, but much lower rates of incorporation are observed for pyruvate than for acetate in radiotracer experiments |CITS: [kean81]|.  ; natural substrates
   ids: MetaCyc RXN-9171
-  (EC 2.6.1): beta-methylenecyclopropyl pyruvate + L-alanine = hypoglycin A + pyruvate
   note: natural substrates
   ids: MetaCyc RXN-9175
-  (EC 2.6.1): 2-oxohexa-4,5-cyclopropyl-5-enoate + aminated amino group donor = L-alpha-(methylenecyclopropyl)-glycine + deaminated amino group donor
   note: This reaction is hypothesized to occur in ackee plants (|FRAME:TAX-259381|).; natural substrates, generic
   ids: MetaCyc RXN-9189
-  (EC SPONTANEOUS); 1-aminocyclopropane-1-carboxylate deaminase (EC 3.5.99.7) [Arabidopsis thaliana DCD]; threonine ammonia-lyase (EC 4.3.1.19) [Homo sapiens SDS, SDSL; Mus musculus Sds, Sdsl; Saccharomyces cerevisiae S288C CHA1, ILV1; Escherichia coli K-12 ilvA, tdcB; Arabidopsis thaliana OMR1; Bacillus subtilis subsp. subtilis str. 168 ilvA]; cystathionine gamma-lyase (EC 4.4.1.1) [Homo sapiens CTH; Mus musculus Cth; Saccharomyces cerevisiae S288C CYS3; Arabidopsis thaliana DES1; Bacillus subtilis subsp. subtilis str. 168 mccB]; homocysteine desulfhydrase (EC 4.4.1.2) [Homo sapiens CTH; Mus musculus Cth; Bacillus subtilis subsp. subtilis str. 168 mccB]: 2-aminobut-2-enoate = 2-iminobutanoate
   note: natural substrates
   ids: MetaCyc RXN-15121; BRENDA BR50837
- no enzyme assigned: 2-oxopenta-3,4-dienoate = 2-oxohexa-4,5-cyclopropyl-5-enoate
   note: This reaction is hypothesized to occur in ackee plants |FRAME: TAX-259381| as part of hypoglycin biosynthesis, but, there is no direct evidence for this reaction |CITS: [Kean81]|.; natural substrates
   ids: MetaCyc RXN-9170
-  (EC 4.1.1): H+ + 2-oxo-3-carboxy-4,5-cyclopropylhex-5-enoate = beta-methylenecyclopropyl pyruvate + CO2
   note: This reaction is hypothesized to occur in ackee plants |FRAME: TAX-259381| as part of hypoglycin biosynthesis, but, there is no direct evidence for this reaction |CITS: [kean81]|. It is based on the assumption that this pathway resembles leucine biosynthesis |CITS: [kean81] [13978769]|.; natural substrates
   ids: MetaCyc RXN-9174
-  (EC 5.4.4): 3-hydroxy-3-carboxy-4,5-cyclopropylhex-5-enoate = 2-hydroxy-3-carboxy-4,5-cyclopropylhex-5-enoate
   note: This reaction is hypothesized to occur in ackee plants |FRAME: TAX-259381| as part of hypoglycin biosynthesis, but, there is no direct evidence for this reaction |CITS: [kean81]|. It is based on the assumption that this pathway resembles leucine biosynthesis |CITS: [kean81] [13978769]|.; natural substrates
   ids: MetaCyc RXN-9172
- 2-iminobutanoate/2-iminopropanoate deaminase (EC 3.5.99.10) [Homo sapiens RIDA; Mus musculus Rida; Escherichia coli K-12 ridA; Arabidopsis thaliana RIDA; Bacillus subtilis subsp. subtilis str. 168 ridA]; 1-aminocyclopropane-1-carboxylate deaminase (EC 3.5.99.7) [Arabidopsis thaliana DCD]; threonine ammonia-lyase (EC 4.3.1.19) [Homo sapiens SDS, SDSL; Mus musculus Sds, Sdsl; Saccharomyces cerevisiae S288C CHA1, ILV1; Escherichia coli K-12 ilvA, tdcB; Arabidopsis thaliana OMR1; Bacillus subtilis subsp. subtilis str. 168 ilvA]; cystathionine gamma-lyase (EC 4.4.1.1) [Homo sapiens CTH; Mus musculus Cth; Saccharomyces cerevisiae S288C CYS3; Arabidopsis thaliana DES1; Bacillus subtilis subsp. subtilis str. 168 mccB]; homocysteine desulfhydrase (EC 4.4.1.2) [Homo sapiens CTH; Mus musculus Cth; Bacillus subtilis subsp. subtilis str. 168 mccB]: 2-iminobutanoate + H2O = 2-oxobutanoate + NH3
   note: natural substrates
   ids: MetaCyc RXN-15123; BRENDA BR49538
- no enzyme assigned: 2-oxobutanoate = 5-hydroxy-2-oxopentanoate
   note: In ackee plants |FRAME: TAX-259381|, it is believed that the C1 unit added in this reaction comes from methionine, based on the incorporation of radio-labeled methionine into |FRAME: CPD-9699|. The authors believe that the C1 is carried by THF as a methoxy group |CITS: [kean81]|.; natural substrates
   ids: MetaCyc RXN-9167
- no enzyme assigned: 5-hydroxy-2-oxopentanoate = 2-oxopent-4-enoate + H2O
   note: This reaction is hypothesized to occur in ackee plants |FRAME: TAX-259381| as part of hypoglycin biosynthesis, but, there is no direct evidence for this reaction |CITS: [kean81]|.; natural substrates
   ids: MetaCyc RXN-9168
Gene names in square brackets are Swiss-Prot proteins with that EC number.